Automatic matches of the figure's words to Homo sapiens gene names (unchecked): EGFR, MTOR, PIM3, DHFR, SLC6A4, POLA1, PTPN22, SLC15A1, LGALS4, MMP7, LGALS3, ACE2, CYP2D6, TOP1, TACR1, HPSE, ELANE, CACNA2D1, CNR1, AURKA, MME, SELP, PLAU, HNF4A, REN, ALDH2, CXCR2, PTGDR2, PPARG, TLR9, IDO1, GUSB, DNMT1, FASN, PTPRS, MMP8, TRPA1, GSTP1, MPO, RORC, HMOX1, CTSB, SLC16A1, PTGER2, CYP2C19, PTGER3, APEX1, CD38, CDK4, CYP3A4, MCL1, CYP1A1, ARG1, NOS2, MMP14, ERN1, ALK, MMP3, HIF1A, PIK3CG, PLA2G2A, ABCG2, HSP90AA1, AHR, CDK2, ABCB1, EP300, ACHE, SERPINE1, TERT, ALOX12, CTNNB1, KIT, CYP1A2, MMP1, CCND1, PARP1, FGF2, ADORA2A, PDGFRA, ALOX15, LCK, BCL2L1, IL2, SYK, CYP1B1, FGFR1, TNF, BCL2, TLR4, KDR, VEGFA, ESR2, MMP2, NFKB1, RELA, SRC, AKT1, PEPD, MB, ODC1, TH, ADA, PLG, DAPK1, EDNRA, CXCR1, PLK1, GPR35, F3, NFE2L2, CYP2C9, HSD11B1, ESR1, XDH, CXCL8, PDGFRB, FLT1, MMP13, TPMT, ACE, PTPRC, NAT1, MIF, F2, PTGS2, PTGS1, ALOX5, MMP9, IGF1R, IKBKG, PIK3CA, PIK3CB, PIK3R1

Caption: Component–target–pathway networks
Paper: Exploring the Treatment of Cinnamomum Cassia Leaf Extract in Ulcerative Colitis: Network Pharmacology and In Vitro Investigations. Zhuoya Zhang, et al. Plants (Basel). 2026 Mar;15(5). PMC12986900, F6
Pathway figure: Exploring the Treatment of Cinnamomum Cassia Leaf Extract in Ulcerative Colitis: Network Pharmacology and In Vitro Investigations
